Tetrahydrofolate interconversion in Xanthomonas oryzae pv. oryzae (strain KACC10331 / KXO85)

Class: One-carbon metabolism

Member: Bifunctional protein FolD, gene folD (XOO2193), UniProt Q5H0S4, EC 1.5.1.5, 3.5.4.9
  (6R)-5,10-methylene-5,6,7,8-tetrahydrofolate + NADP(+) = (6R)-5,10-methenyltetrahydrofolate + NADPH [RHEA:22812]
  (6R)-5,10-methenyltetrahydrofolate + H2O = (6R)-10-formyltetrahydrofolate + H(+) [RHEA:23700]
  Function: Catalyzes the oxidation of 5,10-methylenetetrahydrofolate to 5,10-methenyltetrahydrofolate and then the hydrolysis of 5,10-methenyltetrahydrofolate to 10-formyltetrahydrofolate.
  Evidence for the pathway: by sequence model
Member: Serine hydroxymethyltransferase, gene glyA (XOO3860), UniProt Q5GW07, EC 2.1.2.1
  (6R)-5,10-methylene-5,6,7,8-tetrahydrofolate + glycine + H2O = (6S)-5,6,7,8-tetrahydrofolate + L-serine [RHEA:15481]
  Cofactors: pyridoxal 5'-phosphate
  Location: Cytoplasm
  Function: Catalyzes the reversible interconversion of serine and glycine with tetrahydrofolate (THF) serving as the one-carbon carrier. This reaction serves as the major source of one-carbon groups required for the biosynthesis of purines, thymidylate, methionine, and other important biomolecules. Also exhibits THF-independent aldolase activity toward beta-hydroxyamino acids, producing glycine and aldehydes, via a retro-aldol mechanism.
  Evidence for the pathway: by sequence model
